MiRNA and associated inflammatory changes from baseline to hypoglycemia in type 2 diabetes
MiRNA and associated inflammatory changes from baseline to hypoglycemia in type 2 diabetes. Manjunath Ramanjaneya, et al. Front Endocrinol (Lausanne). 2022;13:917041. PMC9395634, F3

Ingenuity pathway analysis of top 10 miRNA that showed differential expression in control subjects in response to hypoglycemia.

Candidate Homo sapiens genes, from OCR of the figure and alias matching: ADAMTS2, DST, CRTAP, COL5A2, MIR652, ADAMTS14, IFRD1, ADAMTS15, MLLT11, TRMT1, MIR770
